MNXR176368: sphingomyelin deacylase

Reaction: Glucosyl-Cermaides (MNXM525954) + H2O (WATER) = Fatty-Acids (MNXM728578) + beta-D-glucosyl-(1<->1)-sphing-4-enine (MNXM737690)
Not balanced or not checked.
EC numbers: 3.5.1.109 (sphingomyelin deacylase)

The same reaction in each source database:
- ModelSEED rxn22786 (sphingomyelin deacylase; GcSM deacylase; N-acyl-sphingosylphosphorylcholine amidohydrolase; RXN-12340.c; SM deacylase; SM glucosylceramide GCer deacylase; SM-GCer deacylase; SMGCer deacylase; glucosylceramide sphingomyelin deacylase; sphingomyelin glucosylceramide deacylase): H2O + Glucosyl-Cermaides = D-Glucosylsphingosine + Fatty-Acids
